Functional roles, each with the reactions it catalyses.

ADP-ribose pyrophosphatase (EC 3.6.1.13)
  rxn00775: H2O + ADPribose => AMP + 2 H+ + ribose-5-phosphate
Deoxyuridine 5'-triphosphate nucleotidohydrolase (EC 3.6.1.23)
  rxn01519: H2O + dUTP => PPi + H+ + dUMP

The SEED subsystem above is Nudix proteins (nucleoside triphosphate hydrolases).
Class: Nucleosides and Nucleotides > Detoxification